MNXR135958: Phospholipase A1 (phosphatidylglycerol, n-C18:0) (periplasm)

Reaction: 2-Acyl-sn-glycero-3-phosphoglycerol octadecanoyl (MNXM146501) + octadecanoate (MNXM236) = Phosphatidylglycerol dioctadecanoyl (MNXM737494) + H2O (WATER)
Not balanced or not checked.
Compounds:
- 2-Acyl-sn-glycero-3-phosphoglycerol octadecanoyl (MNXM146501; seedM:cpd15348)
- octadecanoate (MNXM236; chebi:25629), C18H35O2, charge -1, SMILES CCCCCCCCCCCCCCCCCC(=O)[O-]
- Phosphatidylglycerol dioctadecanoyl (MNXM737494; seedM:cpd15540)
- H2O (WATER; mnx:WATER), H2O, charge 0, SMILES [H]O[H]
EC numbers: 3.1.1.32 (phospholipase A1)

The same reaction in each source database:
- ModelSEED rxn09142 (Phospholipase A1 (phosphatidylglycerol, n-C18:0) (periplasm); PLIPA1G180pp; Phospholipase A1 (phosphatidylglycerol, n-C18:0)): H2O + Phosphatidylglycerol dioctadecanoyl = H+ + ocdca + 2-Acyl-sn-glycero-3-phosphoglycerol octadecanoyl
